Organism: Mus musculus
Source: UbiBrowser, known E3 ligase substrates

Substrates (2):
- H2-Ab1 (histocompatibility 2, class II antigen A, beta 1): PMID 22199232
- Cd86 (CD86 antigen): PMID 22199232

E3 family: RING
E3 ubiquitin ligase: Marchf8 (membrane associated ring-CH-type finger 8)
